Reaction catalysed:
- glycerol 1,2-cyclic phosphate + H2O = glycerol 1-phosphate + H(+)
Rhea reactions: glycerol 1,2-cyclic phosphate + H2O = glycerol 1-phosphate + H(+) (RHEA:16493)

This is EC 3.1.4.42, glycerol-1,2-cyclic-phosphate 2-phosphodiesterase.
Class: Hydrolases (EC 3.-.-.-) > Acting on ester bonds (EC 3.1.-.-) > Phosphoric diester hydrolases (EC 3.1.4.-)
Comments:
- Acts on both stereoisomers of the substrate and also, more slowly, on 3',5'-cyclic AMP and on 2',3'-cyclic AMP.
